Rttn (MGI:MGI:2179288)
GO-CAM causal activity model. Organism: Mus musculus.

Annotated activities:
- Rttn has no recorded molecular function [GO_REF:0000015]
- Rttn acts causally upstream of or within determination of left/right symmetry [PMID 11900971]
Other statements:
- Rttn (located in membrane) [PMID 11900971]